Inflammation and MiR-21 Pathways Functionally Interact to Downregulate PDCD4 in Colorectal Cancer
Inflammation and MiR-21 Pathways Functionally Interact to Downregulate PDCD4 in Colorectal Cancer. Oliver Peacock, et al. PLoS One. 2014;9(10):e110267. PMC4195713, F6

Persistent inflammation at the tumour site drives increase in COX-2 expression leading to accumulation of PGE2. This in turn leads to the increase in expression of miR-21 and subsequent downregulation of PDCD4 protein levels facilitating progressive increase to more invasive and metastatic forms of colorectal cancer (from Dukes' A to B, C and D). Our experiments indicate that this pathway can be blocked by COX-2 inhibitors (NS398 and Aspirin) by preventing accumulation of PGE2 as well as by miR-21 inhibitors. ↑ Activation, Inhibition. See text for further details.
